Curated chemical-gene interactions, Comparative Toxicogenomics Database
Organism: Cairina moschata

Interactions in context:
- bisabolol inhibits the reaction [[the compound results in increased abundance of Cadmium] which results in increased expression of BAX mRNA] (PMID 36419731)
- [the compound results in increased abundance of Cadmium] which results in increased expression of BAX mRNA (PMID 36419731)
- bisabolol inhibits the reaction [[the compound results in increased abundance of Cadmium] which results in increased expression of BCL2 mRNA] (PMID 36419731)
- [the compound results in increased abundance of Cadmium] which results in decreased expression of BCL2 mRNA (PMID 36419731)
- bisabolol inhibits the reaction [[the compound results in increased abundance of Cadmium] which results in decreased activity of CAT protein] (PMID 36419731)
- bisabolol inhibits the reaction [[the compound results in increased abundance of Cadmium] which results in increased activity of GPT protein] (PMID 36419731)
- [the compound results in increased abundance of Cadmium] which results in increased activity of GPT protein (PMID 36419731)
- bisabolol inhibits the reaction [[the compound results in increased abundance of Cadmium] which results in increased expression of PTGS2 protein] (PMID 36419731)
- [the compound results in increased abundance of Cadmium] which results in increased expression of PTGS2 protein (PMID 36419731)
- bisabolol inhibits the reaction [[the compound results in increased abundance of Cadmium] which results in increased expression of TNF mRNA] (PMID 36419731)
- [the compound results in increased abundance of Cadmium] which results in increased expression of TNF mRNA (PMID 36419731)

Effects on cell and tissue processes:
- bisabolol inhibits the reaction [[[[the compound results in increased abundance of Cadmium] which results in increased detection of oxidative stress] which results in decreased catalase activity] which results in decreased activity of CAT protein], in Liver (PMID 36419731)
- [the compound results in increased abundance of Cadmium] which results in decreased catalase activity, in Liver (PMID 36419731)
- [[the compound results in increased abundance of Cadmium] which results in decreased catalase activity] which results in decreased activity of CAT protein, in Liver (PMID 36419731)
- [[the compound results in increased abundance of Cadmium] which results in increased detection of oxidative stress] which results in decreased catalase activity, in Liver (PMID 36419731)
- [[[the compound results in increased abundance of Cadmium] which results in increased detection of oxidative stress] which results in decreased catalase activity] which results in decreased activity of CAT protein, in Liver (PMID 36419731)
- bisabolol inhibits the reaction [[the compound results in increased abundance of Cadmium] which results in increased collagen fibril organization], in Liver (PMID 36419731)
- [the compound results in increased abundance of Cadmium] which results in increased collagen fibril organization, in Liver (PMID 36419731)
- bisabolol inhibits the reaction [[[the compound results in increased abundance of Cadmium] which results in increased detection of oxidative stress] which results in decreased abundance of Glutathione], in Liver (PMID 36419731)
- bisabolol inhibits the reaction [[[the compound results in increased abundance of Cadmium] which results in increased detection of oxidative stress] which results in decreased superoxide dismutase activity], in Liver (PMID 36419731)
- bisabolol inhibits the reaction [[[the compound results in increased abundance of Cadmium] which results in increased detection of oxidative stress] which results in increased abundance of Malondialdehyde], in Liver (PMID 36419731)
- [the compound results in increased abundance of Cadmium] which results in increased detection of oxidative stress, in Liver (PMID 36419731)
- [[the compound results in increased abundance of Cadmium] which results in increased detection of oxidative stress] which results in decreased abundance of Glutathione, in Liver (PMID 36419731)
- [[the compound results in increased abundance of Cadmium] which results in increased detection of oxidative stress] which results in decreased superoxide dismutase activity, in Liver (PMID 36419731)
- [[the compound results in increased abundance of Cadmium] which results in increased detection of oxidative stress] which results in increased abundance of Malondialdehyde, in Liver (PMID 36419731)
- bisabolol inhibits the reaction [[the compound results in increased abundance of Cadmium] which affects drinking behavior] (PMID 36419731)
- [the compound results in increased abundance of Cadmium] which affects drinking behavior (PMID 36419731)
- bisabolol inhibits the reaction [[[the compound results in increased abundance of Cadmium] which results in increased L-alanine:2-oxoglutarate aminotransferase activity] which results in increased activity of GPT protein], in Serum (PMID 36419731)
- [the compound results in increased abundance of Cadmium] which results in increased L-alanine:2-oxoglutarate aminotransferase activity, in Serum (PMID 36419731)
- [[the compound results in increased abundance of Cadmium] which results in increased L-alanine:2-oxoglutarate aminotransferase activity] which results in increased activity of GPT protein, in Serum (PMID 36419731)
- bisabolol inhibits the reaction [[the compound results in increased abundance of Cadmium] which results in decreased superoxide dismutase activity], in Liver (PMID 36419731)
- [the compound results in increased abundance of Cadmium] which results in decreased superoxide dismutase activity, in Liver (PMID 36419731)
- bisabolol inhibits the reaction [[the compound results in increased abundance of Cadmium] which affects walking behavior] (PMID 36419731)
- [the compound results in increased abundance of Cadmium] which affects walking behavior (PMID 36419731)

Compound: Cadmium Chloride (MeSH D019256)
